Curated chemical-gene interactions, Comparative Toxicogenomics Database
Organism: Mesocricetus auratus

The compound affects the expression of mRNA:
- HTR1B (PMID 20525077)

Compound: Fluoxetine (MeSH D005473)
